mono(2-ethyl-5-hydroxyhexyl) phthalate (Homo sapiens): relations recorded in Comparative Toxicogenomics Database

mono(2-ethyl-5-hydroxyhexyl) phthalate is produced from mono(2-ethylhexyl) phthalate.